# SO3627 - Shewanellaceae

Organism: Shewanellaceae
Source: RegPrecise 3
Regulator type: Transcription factor
Regulation mode: repressor
Genomes: Shewanella oneidensis MR-1 (5 genes); Shewanella sediminis HAW-EB3 (5 genes)
Most common sites: TTTTTGAGTTGTATCTCAAGAA, TTCTTGAGaTACAaCTCAAAAA, TTTTTGTGGTGTACCTCAAGAA, TTCTTGAGGTACACCACAAAAA

Regulated gene orthologs, most conserved first:
- SO3627 (Transcriptional regulator, TetR family): 2 of 2 genomes (SO_3627, Ssed_4177)
- SO3624 (Flavocytochrome c flavin subunit): 2 of 2 genomes (SO_3624, Ssed_4178)
- SO3622 (conserved domain protein): 2 of 2 genomes (SO_3622, Ssed_4180)
- SO3621 (conserved hypothetical protein lipoprotein): 2 of 2 genomes (SO_3621, Ssed_4181)

Regulator family: TetR
